Papillary Renal Cell Carcinoma
Organism: Homo sapiens
Source: DisGeNet, disease

Members (124):
- ACHE, ACY1, AHNAK, AKAP13, ALAD, ALDH1A1, ALK, ANXA4, AP5M1, APAF1, APRT, ASB15, BAP1, BCHE, BIRC5, BIRC7, BTG3, CAPG, CARD11, CASP2, CNN2, CPQ, CRABP1, CRADD, CRYAB, CSMD3, CTSB, CTSD, CUL7, DAPK1, DNHD1, EEF2, ELOC, EPAS1, ERBB2, FAAH2, FAM111B, FLCN, FLT1, FMN2, FPGT, GJB1, GRB7, GSTM1, GSTP1, GSTT1, HARS1, HNF1A, HNF1B, HSPA9
- HSPB1, HSPD1, IFNA2, IL13, IL4R, IL6, IL6R, KCNMA1, KDM5C, KEAP1, KRT32, KRT7, KRT8, L1CAM, LDHB, LMAN2L, LRP1B, LRRK2, M6PR, MET, MITF, MLLT10, MSGN1, MTOR, MUC4, NAV3, NDRG1, NF2, NLRP12, OGG1, OR4C13, PAK1, PBRM1, PDHB, PDXDC1, PEBP1, PGK1, PIDD1, PIK3CA, PNKD, POMC, PRAME, PRCC, PTEN, PTGS2, PVALB, RELA, RNF139, RPL14, RYR1
- SCARB1, SETD2, SFRP2, SHANK1, SLC2A1, SLC49A4, SLC5A3, SOD2, SPTBN4, SYNE2, TAGLN2, TET2, TFE3, TGM2, TNFSF10, TP53, TSC1, UNC5C, VHL, VMO1, YIPF3, ZNF536, ZNF765, ZNF804A